Transaldolase B (talB, b0008, UniProt P0A870)

Organism: Escherichia coli K-12 MG1655
EC: 2.2.1.2
Location: Cytoplasm (Probable)
General function: Involved in catalytic activity
Specific function: Transaldolase is important for the balance of metabolites in the pentose-phosphate pathway

Reactions:
D-Sedoheptulose 7-phosphate + D-Glyceraldehyde 3-phosphate <=> beta-D-Fructose 6-phosphate + D-Erythrose 4-phosphate

Metabolites:
beta-D-Fructose 6-phosphate; D-Erythrose 4-phosphate; D-Glyceraldehyde 3-phosphate; D-Sedoheptulose 7-phosphate; Fructose 6-phosphate

Gene Ontology:
Component: cell part; cytoplasm; intracellular part
Function: catalytic activity; transaldolase activity; transferase activity; transferase activity, transferring aldehyde or ketonic groups
Process: alcohol metabolic process; carbohydrate metabolic process; glucose catabolic process; glucose metabolic process; hexose metabolic process; metabolic process; monosaccharide metabolic process; pentose-phosphate shunt; primary metabolic process; small molecule metabolic process

References:
PMID 9278503, PMID 16738553, PMID 8805555, PMID 9007983, PMID 9298646, PMID 11298760, PMID 7592346, PMID 1630901